Dihydrogeranylgeranyl diphosphate
KEGG compound C17439

Properties
* Formula: C20H38O7P2
* Exact mass: 452.2093
* Mol weight: 452.46

Reactions
* Geranylgeranyl diphosphate + NADPH + H+ <=> Dihydrogeranylgeranyl diphosphate + NADP+ (R08754, EC 1.3.1.-)
* Dihydrogeranylgeranyl diphosphate + NADPH + H+ <=> Tetrahydrogeranylgeranyl diphosphate + NADP+ (R08755, EC 1.3.1.-)

Cross-references
* PubChem: 96023789
